Reaction: NADH + octanoate = 2-phenylacetaldehyde + NAD(+) + H2O
Not balanced or not checked.

The same reaction in each source database:
- ModelSEED: H2O + NAD + 6 H+ + alpha-Tolualdehyde = NADH + octanoate

Names: aldehyde dehydrogenase [NAD(P)+]; ALDEHYDE DEHYDROGENASE; ALDEHYDE-DEHYDROGENASE-NADORNOP+-RXN.c.metaexp.CPD-195_NAD_NADH_PHENYLACETALDEHYDE; ALDH; Aldehyde dehydrogenase (NAD+); aldehyde:NAD(P)+ oxidoreductase; ALDHDEHYDROG-RXN.m.chlamyexp.CPD-195_PHENYLACETALDEHYDE; aldehyde dehydrogenase (NAD(+)); aldehyde dehydrogenase [NAD(P)(+)]
EC numbers: 1.2.1.3 (aldehyde dehydrogenase (NAD(+))); 1.2.1.5 (aldehyde dehydrogenase [NAD(P)(+)])
Source identifiers: ModelSEED rxn36497, ModelSEED rxn38859
MetaNetX MNXR181813
